The lymphatic endothelial LPA signaling pathway in lymphatic valve formation and maintenance
Lysophosphatidic acid–mediated NF-κB activation promotes FOXC2 expression essential for lymphatic valve development. Daisuke Yasuda, et al. J Clin Invest. 2026 Jan 13;136(5). PMC12948439, F11

Lymphatic endothelial LPA4 and LPA6 activate Gα12/Gα13-ROCK signaling, which in turn induces NF-κB nuclear localization, subsequently increasing FOXC2 expression. LPA-induced FOXC2 expression is required for lymphatic valve development

Automatic matches of the figure's words to Homo sapiens gene names (unchecked): LPA, RHO, FOXC2
Automatic matches of the figure's words to Mus musculus gene names (unchecked): Rho, Foxc2, lec
